Curated chemical-gene interactions, Comparative Toxicogenomics Database
Organism: Sparus aurata

The compound binds to protein:
- TTR (PMID 17553549)

Interactions in context:
- 2,2',4,4',5-brominated diphenyl ether inhibits the reaction [the compound binds to TTR protein] (PMID 17553549)
- 2,2',4,4'-tetrabromodiphenyl ether inhibits the reaction [the compound binds to TTR protein] (PMID 17553549)
- 2,2',4,4'-tetrabromodiphenyl ether metabolite inhibits the reaction [the compound binds to TTR protein] (PMID 17553549)
- 2,2',4,5'-tetrabromodiphenyl ether inhibits the reaction [the compound binds to TTR protein] (PMID 17553549)
- Flame Retardants inhibits the reaction [the compound binds to TTR protein] (PMID 17553549)
- Halogenated Diphenyl Ethers inhibits the reaction [the compound binds to TTR protein] (PMID 17553549)
- Herbicides inhibits the reaction [the compound binds to TTR protein] (PMID 17553549)
- Nitriles inhibits the reaction [the compound binds to TTR protein] (PMID 17553549)
- tetrabromobisphenol A inhibits the reaction [the compound binds to TTR protein] (PMID 17553549)
- Thyroxine inhibits the reaction [the compound binds to TTR protein] (PMID 17553549)

Compound: Triiodothyronine (MeSH D014284)
